MNXR199168: reaction in the MetaNetX namespace

Reaction: 1,3,5-trihydroxybenzene (MNXM1769) + 4-hydroxyphenylacetate (MNXM735208) = Maesopsin (MNXM60909)
Not balanced or not checked.

The same reaction in each source database:
- KEGG R13086: Maesopsin <=> 4-Hydroxyphenylacetate + Phloroglucinol
